Organism: Niallia circulans (Bacillus circulans)

Sub-pathway: 2-deoxystreptamine from D-glucose 6-phosphate
Step 1 of 4: 2-deoxy-scyllo-inosose synthase, gene btrC, UniProt Q9S5E2, EC 4.2.3.124
  D-glucose 6-phosphate = 2-deoxy-L-scyllo-inosose + phosphate [RHEA:33071] PMID:15788164, PMID:9207913, PMID:9972266
  Cofactors: NAD(+), Co(2+)
  Regulation: Strongly inhibited by EDTA, zinc and Cu(2+).
Step 2 of 4: L-glutamine:2-deoxy-scyllo-inosose aminotransferase, gene btrR, UniProt Q8G8Y2, EC 2.6.1.100, 2.6.1.101
  2-deoxy-L-scyllo-inosose + L-glutamine = 2-deoxy-scyllo-inosamine + 2-oxoglutaramate [RHEA:34147] PMID:12374384, PMID:12478783, PMID:15839685
  3-amino-2,3-dideoxy-scyllo-inosose + L-glutamine = 2-deoxystreptamine + 2-oxoglutaramate [RHEA:34151] PMID:12374384, PMID:12478783, PMID:15839685
  Cofactors: pyridoxal 5'-phosphate
Step 4 of 4: L-glutamine:2-deoxy-scyllo-inosose aminotransferase, gene btrR, UniProt Q8G8Y2, EC 2.6.1.100, 2.6.1.101
  2-deoxy-L-scyllo-inosose + L-glutamine = 2-deoxy-scyllo-inosamine + 2-oxoglutaramate [RHEA:34147] PMID:12374384, PMID:12478783, PMID:15839685
  3-amino-2,3-dideoxy-scyllo-inosose + L-glutamine = 2-deoxystreptamine + 2-oxoglutaramate [RHEA:34151] PMID:12374384, PMID:12478783, PMID:15839685
  Cofactors: pyridoxal 5'-phosphate

Pathway: 2-deoxystreptamine biosynthesis (metabolic intermediate biosynthesis) in Niallia circulans (Bacillus circulans).
